Pathway: L-methionine biosynthesis via salvage pathway
Organism: Mycolicibacterium smegmatis (strain ATCC 700084 / mc(2)155) (Mycobacterium smegmatis)

Class: Amino-acid biosynthesis

Sub-pathway: S-methyl-5-thio-alpha-D-ribose 1-phosphate from S-methyl-5'-thioadenosine (phosphorylase route)
Step 1 of 1: S-methyl-5'-thioadenosine phosphorylase, gene mtnP (MSMEG_0990), UniProt A0QR54, EC 2.4.2.28
  S-methyl-5'-thioadenosine + phosphate = 5-(methylsulfanyl)-alpha-D-ribose 1-phosphate + adenine [RHEA:11852]
  Function: Catalyzes the reversible phosphorylation of S-methyl-5'-thioadenosine (MTA) to adenine and 5-methylthioribose-1-phosphate. Involved in the breakdown of MTA, a major by-product of polyamine biosynthesis. Responsible for the first step in the methionine salvage pathway after MTA has been generated from S-adenosylmethionine. Has broad substrate specificity with 6-aminopurine nucleosides as preferred substrates.
  Evidence for the pathway: by sequence model
